EC 1.1.1.297: limonene-1,2-diol dehydrogenase

Reaction catalysed:
- (1R,2R,4S)-limonene-1,2-diol + NAD(+) = (1R,4S)-1-hydroxylimonen-2-one + NADH + H(+)
- (1S,2S,4R)-limonene-1,2-diol + NAD(+) = (1S,4R)-1-hydroxylimonen-2-one + NADH + H(+)
Comments:
- While the enzyme from the Gram-positive bacterium Rhodococcus erythropolis DCL14 can use both (1S,2S,4R)- and (1R,2R,4S)-menth-8-ene-1,2-diol as substrate, activity is higher with (1S,2S,4R)-menth-8-ene-1,2-diol as substrate.
Class: Oxidoreductases (EC 1.-.-.-) > Acting on the CH-OH group of donors (EC 1.1.-.-) > With NAD(+) or NADP(+) as acceptor (EC 1.1.1.-)
Rhea reactions: (1R,2R,4S)-limonene-1,2-diol + NAD(+) = (1R,4S)-1-hydroxylimonen-2-one + NADH + H(+) (RHEA:32379); (1S,2S,4R)-limonene-1,2-diol + NAD(+) = (1S,4R)-1-hydroxylimonen-2-one + NADH + H(+) (RHEA:32383)
